Hippo signalling pathway
Ferroptosis: Final destination for cancer?. Zeng Ye, et al. Cell Prolif. 2020 Mar;53(3):e12761. PMC7106955, F3

Hippo signalling pathway. Left, cells grow in low density; the Hippo signalling pathway is closed. YAP/TAZ enter nucleus to promote expression of EMP1, TFRC and ACSL4, thus cells are sensitive to ferroptosis. Right, cells grow in high density; the Hippo signalling pathway is activated. Phosphorylated YAP/TAZ is impeded in cytoplasm, thus cannot promote the expression of EMP1, TFRC and ACSL4 and cells exhibited resistance to ferroptosis

Automatic matches of the figure's words to Homo sapiens gene names (unchecked): CAD, NF2, TF, EMP1, TFRC, ACSL4, NOX4
